Relations of Homo sapiens PXT1 in Comparative Toxicogenomics Database, through Pathway Commons

PXT1 is affected by (-)-demecolcine [PMID 23649840]; Vincristine [PMID 23649840]; benzo[a]pyrene [PMID 27901495]; ethyl methanesulfonate [PMID 23649840]; formaldehyde [PMID 23649840]; methyl methanesulfonate [PMID 23649840].